Predicted human protein complexes, hu.MAP 2.0, confidence level 4 of 5 (1 is the highest)

Complex 00235: DNAJC9, SRP68, SRP14, SRP54, SRP19, SRP72, SRP9
Complex 00237: GAPDHS, GAPDH, JPT1
Complex 00238: CRABP2, VPS51, VPS50, VPS52, VPS53, VPS54, EIPR1
Complex 00243: FAM219B, TRMU
Complex 00244: HNRNPA1L2, AKR1B15, AKR1B10, IDH3G, LDHB, LDHA, UPP1, ARF5
Complex 00248: GARIN1A, RAB2A, RAB7A, RAB14, RAB2B, RAP1B
Complex 00251: EPHB3, EFNB1, EPHB4, EFNB2, SDC3
Complex 00252: RABL2B, RASEF
Complex 00258: FAM193B, KLHL41, TRIM35, TRIM10
Complex 00261: HMCN1, UPB1, AGL
Complex 00264: SPATA46, LONRF2, GAPVD1, SNX24, SNX22, HLCS
Complex 00266: SERINC4, MAZ
Complex 00267: BCL2L2, TNIP3, BMF
Complex 00269: ACOT13, STX16, VPS45, SPART, HDDC3
Complex 00270: PCDHB13, PCDHB12, PCDHB11, PCDHB7, TMTC2
Complex 00271: ANKRD13C, ENDOD1, REEP2, SPRY2, CAV3
Complex 00272: DNAJC17, HSPA14, DNAJC2, ZNF598, SUMF2, EIF2A, EDF1
Complex 00273: MT-ND5, MT-ND4, NDUFS6, NDUFV3, NDUFA8, NDUFB8, NDUFB1
Complex 00276: CARHSP1, FSCN1, CPOX, PKM
Complex 00278: JMJD8, PDIA3, INHA, CALR
Complex 00281: SHISA2, PTGES2
Complex 00282: LDLRAD4, RNF168
Complex 00285: SHMT1, PRCP, OAT
Complex 00286: RWDD2B, MYH11, MPP1
Complex 00292: DPYSL5, DPYSL2, DPYSL4, HMGCS1, DPYSL3, CRMP1, PPIL3, CNTN1, GGACT, UBE2C, BLMH
Complex 00293: B3GALNT2, CHST8
Complex 00295: GOLPH3, GMPPA
Complex 00296: FZD10, EVI5
Complex 00297: FKBP14, RNF170, ERLIN2, ERLIN1, RIC3
Complex 00298: REEP6, IL2RG
Complex 00301: BANF1, PDS5A, RAD21, CDCA5, SMC1A, STAG2, STAG1, PDS5B, SMC1B, SMC3
Complex 00302: CAPN6, SYNE2
Complex 00307: GRPEL1, TRIM45, PALLD, IMPA2, MGME1
Complex 00312: GPR35, POTEE, DEFA6, PMM2, PMM1
Complex 00313: TTBK1, NVL
Complex 00316: P4HA2, TTC28
Complex 00318: DHX16, BUD13, GPKOW
Complex 00323: RNF40, IL36A, RNF20, WAC
Complex 00324: PIK3R2, PAPSS2, FTSJ1, CDC37, WDR6, LSM1
Complex 00331: SLC35B4, GPR21, ERMP1